MNXR178242: RXN-4263.c

Reaction: campest-5-en-3-one (MNXM45346) = campest-4-en-3-one (MNXM735332)
Mass and charge balanced.
EC numbers: 5.3.3.1 (steroid Delta-isomerase)

The same reaction in each source database:
- ModelSEED rxn28280 (RXN-4263.c): campest-5-en-3-one = Campest-4-en-3-one
